Pathway figure: In silico modeling derived from Pathway Assist software analysis of differential gene expression in JRA neutrophils compared with healthy control subjects
Paper: Neutrophils: the forgotten cell in JIA disease pathogenesis. James N Jarvis, et al. Pediatr Rheumatol Online J. 2007;5:13-13. PMC1904449, Figure 3
Text mining of the figure suggests these Homo sapiens genes: SCAP, PTMA, CDA, RALA, GSR, ADM, HLA-DRA, FOSB, GNLY, TNF, CD83, TNFSF13B, MCL1, FES

Caption: In silico modeling derived from Pathway Assist software analysis of differential gene expression in JRA neutrophils compared with healthy control subjects. Note clusters of IFNγ-(lower right) and IL-8- (lower left) regulated genes. From Jarvis et al, Arthritis Res Therapy 2006. The authors retain the copyright for this material.
